A KEGG ortholog group

Pathways
MAPK signaling pathway (map04010)
Ras signaling pathway (map04014)
Rap1 signaling pathway (map04015)
Phospholipase D signaling pathway (map04072)
PI3K-Akt signaling pathway (map04151)
Hematopoietic cell lineage (map04640)
map04900 (map04900)
Melanogenesis (map04916)
Pathways in cancer (map05200)

Diseases
Deafness, autosomal dominant (H00604)
Waardenburg syndrome (H00759)
Familial progressive hyperpigmentation (H00884)

Functional classification
KEGG Orthology (KO) > Brite Hierarchies > Protein families: signaling and cellular processes > Cytokines and neuropeptides
Cytokines and neuropeptides > Cytokines > Growth factors (RTK binding)

This ortholog is KIT ligand.
KEGG ortholog K05461
Symbol: KITLG

Genes in model organisms
Homo sapiens (human): KITLG
Mus musculus (house mouse): Kitl
Rattus norvegicus (rat): Kitlg
Danio rerio (zebrafish): kitlga, kitlgb

References
Ronnstrand L. Signal transduction via the stem cell factor receptor/c-Kit. Cell Mol Life Sci 61:2535-48 (2004) doi:10.1007/s00018-004-4189-6
